Glycerol dehydrogenase (gldA, b3945, UniProt P0A9S5); also called GDH, GLDH

Organism: Escherichia coli K-12 MG1655
EC: 1.1.1.6, 1.1.1.75
General function: Involved in oxidoreductase activity
Specific function: Catalyzes the NAD-dependent oxidation of glycerol to dihydroxyacetone (glycerone). Allows microorganisms to utilize glycerol as a source of carbon under anaerobic conditions. In E.coli, an important role of gldA is also likely to regulate the intracellular level of dihydroxyacetone by catalyzing the reverse reaction, i.e. the conversion of dihydroxyacetone into glycerol. Possesses a broad substrate specificity, since it is also able to oxidize 1,2-propanediol and to reduce glycolaldehyde, methylglyoxal and hydroxyacetone into ethylene glycol, lactaldehyde and 1,2-propanediol, respectively

Reactions:
Glycerol + NAD => Dihydroxyacetone + NADH (PMID 22102590)
Hydroxyacetone + NADH + Hydrogen ion <=> Propylene glycol + NAD
Acetol + Hydrogen ion + NADH => (R)-Propane-1,2-diol + NAD

Metabolites:
(R)-Propane-1,2-diol; (S)-Lactaldehyde; 1-Amino-2-propanol; 4,5-Dihydro-4-hydroxy-5-S-glutathionyl-benzo[a]pyrene; Aminoacetone; D-Lactaldehyde; Dihydroxyacetone; Glycerol; Hydrogen ion; NAD; NADH; Propylene glycol; Pyruvaldehyde

Gene Ontology:
Function: binding; catalytic activity; cation binding; ion binding; metal ion binding; oxidoreductase activity; oxidoreductase activity, acting on CH-OH group of donors
Process: metabolic process; oxidation reduction

References:
PMID 8265357, PMID 9278503, PMID 18632294, PMID 16738553, PMID 18179582, PMID 8132480